MNXR196268: UDP-D-glucuronate:cyanidin-3-O-beta-glucoside 2-O-beta-glucuronosyltransferase

Reaction: UDP (MNXM1102128) + cyanidin 3-O-(2-O-beta-D-glucuronosyl)-beta-D-glucoside (MNXM1368883) + H(+) (MNXM1) = UDP-alpha-D-glucuronate (MNXM1104890) + cyanidin 3-O-beta-D-glucoside (MNXM1371015)
Mass and charge balanced.
Compounds:
- UDP (MNXM1102128; chebi:58223), C9H11N2O12P2, charge -3, SMILES O=C1C=CN([C@@H]2O[C@H](COP(=O)([O-])OP(=O)([O-])[O-])[C@@H](O)[C@H]2O)C(=O)N1
- cyanidin 3-O-(2-O-beta-D-glucuronosyl)-beta-D-glucoside (MNXM1368883; chebi:77824), C27H26O17, charge -2, SMILES O=C([O-])[C@H]1O[C@@H](O[C@H]2[C@H](OC3=C(C4=CC(O)=C(O)C=C4)[O+]=C4C=C([O-])C=C([O-])C4=C3)O[C@H](CO)[C@@H](O)[C@@H]2O)[C@H](O)[C@@H](O)[C@@H]1O
- H(+) (MNXM1; mnx:PROTON), H, charge 1, SMILES [H+]
- UDP-alpha-D-glucuronate (MNXM1104890; chebi:58052), C15H19N2O18P2, charge -3, SMILES O=C1C=CN([C@@H]2O[C@H](COP(=O)([O-])OP(=O)([O-])O[C@H]3O[C@H](C(=O)[O-])[C@@H](O)[C@H](O)[C@H]3O)[C@@H](O)[C@H]2O)C(=O)N1
- cyanidin 3-O-beta-D-glucoside (MNXM1371015; chebi:77857), C21H19O11, charge -1, SMILES [O-]C1=CC2=[O+]C(C3=CC(O)=C(O)C=C3)=C(O[C@@H]3O[C@H](CO)[C@@H](O)[C@H](O)[C@H]3O)C=C2C([O-])=C1
EC numbers: 2.4.1.254 (cyanidin-3-O-glucoside 2''-O-glucuronosyltransferase)

The same reaction in each source database:
- KEGG R09635 (UDP-D-glucuronate:cyanidin-3-O-beta-glucoside 2-O-beta-glucuronosyltransferase): UDP-glucuronate + Cyanidin 3-O-glucoside <=> UDP + Cyanidin 3-O-(2-O-beta-D-glucuronosyl)-beta-D-glucoside
- MetaCyc RXN-11756: UDP-alpha-D-glucuronate + cyanidin-3-O-beta-D-glucoside => cyanidin 3-O-beta-(2-O-beta-D-glucuronosyl)-beta-D-glucoside + UDP + H+
- Rhea 28258: cyanidin 3-O-beta-D-glucoside + UDP-alpha-D-glucuronate = cyanidin 3-O-(2-O-beta-D-glucuronosyl)-beta-D-glucoside + UDP + H(+)
